Glycine biosynthesis in Phytoplasma australiense

Class: Amino-acid biosynthesis

Sub-pathway: glycine from L-serine
Step 1 of 1: Serine hydroxymethyltransferase, gene glyA (PA0172), UniProt B1V975, EC 2.1.2.1
  (6R)-5,10-methylene-5,6,7,8-tetrahydrofolate + glycine + H2O = (6S)-5,6,7,8-tetrahydrofolate + L-serine [RHEA:15481]
  Cofactors: pyridoxal 5'-phosphate
  Location: Cytoplasm
  Function: Catalyzes the reversible interconversion of serine and glycine with tetrahydrofolate (THF) serving as the one-carbon carrier. This reaction serves as the major source of one-carbon groups required for the biosynthesis of purines, thymidylate, methionine, and other important biomolecules. Also exhibits THF-independent aldolase activity toward beta-hydroxyamino acids, producing glycine and aldehydes, via a retro-aldol mechanism.
  Evidence for the pathway: by sequence model
